Generic_Ras_cascade_1998 (Virtual Cell model, repository virtualcell/vcdb)

Derived from the CellML model Repository and based on the paper: Increasing Complexity of the Ras Signaling Pathway, Anne B. Vojtek and Channing J. Ders, 1998, The Journal of Biological Chemistry, 273, 19925-19928


Species
- inactive_Raf: initial 1
- Phosphorylated_receptor_complex: initial 1
- active_ERK_n: initial 1
- active_MEK: initial 1
- Phosphate: initial 1
- Ras_GDP: initial 1
- mRNA: initial 1
- DNA: initial 1
- SOS: initial 1
- active_Elk_1: initial 1
- GRB2: initial 1
- EGF: initial 1
- inactive_ERK: initial 1
- EGF_TRK_complex: initial 1
- active_receptor_complex: initial 1
- inactive_Mnk: initial 1
- GAP: initial 1
- inactive_MEK: initial 1
- Ras_GTP: initial 1
- inactive_Elk_1: initial 1
- TRK: initial 1
- active_ERK_i: initial 1
- active_Mnk: initial 1
- active_Raf: initial 1

Reactions
1. reaction6: inactive_MEK + Phosphate <=> active_MEK
   rate = - (inactive_MEK * Phosphate * vmax6 / (km6 + inactive_MEK + Phosphate))
   with km6 = 1 uM, vmax6 = 1 s-1
   in Ras_cascade_1998
2. reaction0: TRK + EGF <=> EGF_TRK_complex
   rate = - (k0 * TRK * EGF)
   with k0 = 1 uM-1.s-1
   in Ras_cascade_1998
3. reaction9: inactive_Elk_1 + Phosphate <=> active_Elk_1
   rate = - (inactive_Elk_1 * Phosphate * vmax9 / (km9 + inactive_Elk_1 + Phosphate))
   with km9 = 1 uM, vmax9 = 1 s-1
   in Ras_cascade_1998
4. reaction1: EGF_TRK_complex + Phosphate <=> Phosphorylated_receptor_complex
   rate = - (k1 * EGF_TRK_complex * Phosphate)
   with k1 = 1 uM-1.s-1
   in Ras_cascade_1998
5. reaction2: Phosphorylated_receptor_complex + GRB2 + SOS <=> active_receptor_complex
   rate = - (k2 * Phosphorylated_receptor_complex * GRB2 * SOS)
   with k2 = 1 1000000 m6.mol-2.s-1
   in Ras_cascade_1998
6. reaction3: Ras_GTP <=> Ras_GDP
   rate = - (Ras_GTP * vmax3 / (km3 + Ras_GTP))
   with km3 = 1 uM, vmax3 = 1 uM.s-1
   in Ras_cascade_1998
7. reaction5: inactive_Raf <=> active_Raf
   modifier: Ras_GTP
   rate = - (k5 * inactive_Raf * (1.0 + (( - 1.0 + vmax5) * (1.0 - exp( - (Ras_GTP / km5))))))
   with km5 = 1 uM, vmax5 = 1, k5 = 1
   in Ras_cascade_1998
8. reaction11: DNA <=> mRNA
   modifier: active_Elk_1
   rate = - (k11 * DNA * (1.0 + (( - 1.0 + vmax11) * (1.0 - exp( - (active_Elk_1 / km11))))))
   with km11 = 1 uM, vmax11 = 1, k11 = 1
   in Ras_cascade_1998
9. reaction8: inactive_Mnk + Phosphate <=> active_Mnk
   rate = - (inactive_Mnk * Phosphate * vmax8 / (km8 + inactive_Mnk + Phosphate))
   with km8 = 1 uM, vmax8 = 1 s-1
   in Ras_cascade_1998
10. reaction10: active_ERK_i <=> active_ERK_n
   rate = - ((k10 * active_ERK_i) - (k10_ * active_ERK_n))
   with k10_ = 1 s-1, k10 = 1 s-1
   in Ras_cascade_1998
11. reaction4: Ras_GDP <=> Ras_GTP
   modifier: active_receptor_complex
   rate = - (k4 * Ras_GDP * (1.0 + (( - 1.0 + vmax4) * (1.0 - exp( - (active_receptor_complex / km4))))))
   with km4 = 1 uM, vmax4 = 1, k4 = 1
   in Ras_cascade_1998
12. reaction7: inactive_ERK + Phosphate <=> active_ERK_i
   rate = - (inactive_ERK * Phosphate * vmax7 / (km7 + inactive_ERK + Phosphate))
   with km7 = 1 uM, vmax7 = 1 s-1
   in Ras_cascade_1998